MNXR153245: S-adenosyl-L-methionine:precorrin-7 C15-methyltransferase (C-12-decarboxylating)

Reaction: S-adenosyl-L-homocysteine (MNXM1102167) + Co-precorrin-8X (MNXM1107793) + CO2 (MNXM13) = S-adenosyl-L-methionine (MNXM1363767) + Co-precorrin-7 (MNXM47444)
Not balanced or not checked.
Compounds:
- S-adenosyl-L-homocysteine (MNXM1102167; chebi:57856), C14H20N6O5S, charge 0, SMILES NC1=NC=NC2=C1N=CN2[C@@H]1O[C@H](CSCC[C@H]([NH3+])C(=O)[O-])[C@@H](O)[C@H]1O
- Co-precorrin-8X (MNXM1107793; chebi:70792), C45H52CoN4O14, charge -6, SMILES CC1=C2[C@@H](CCC(=O)[O-])[C@](C)(CC(=O)[O-])[C@]3(C)[C@H]4[C@H](CC(=O)[O-])[C@@](C)(CCC(=O)[O-])C5=[N+]4[Co-2]4(N23)[N+]2=C1[C@@](C)(CC(=O)[O-])C(CCC(=O)[O-])=C2C[C@@]1(C)C(C)=C(CCC(=O)[O-])C(=[N+]14)C5C
- CO2 (MNXM13; chebi:16526), CO2, charge 0, SMILES O=C=O
- S-adenosyl-L-methionine (MNXM1363767; chebi:59789), C15H23N6O5S, charge 1, SMILES C[S+](CC[C@H]([NH3+])C(=O)[O-])C[C@H]1O[C@@H](N2C=NC3=C2N=CN=C3N)[C@H](O)[C@@H]1O
- Co-precorrin-7 (MNXM47444; chebi:70791), C44H50CoN4O14, charge -6, SMILES CC1=C(CCC(=O)[O-])C2=[N+]3[C@@]1(C)CC1=C(CCC(=O)[O-])[C@](C)(CC(=O)[O-])C4=[N+]1[Co-2]31N3C(=C4)[C@@H](CCC(=O)[O-])[C@](C)(CC(=O)[O-])[C@]3(C)[C@H]3[C@H](CC(=O)[O-])[C@@](C)(CCC(=O)[O-])C(=[N+]31)C2C
EC numbers: 2.1.1.196 (cobalt-precorrin-6B (C(15))-methyltransferase [decarboxylating])

The same reaction in each source database:
- ModelSEED rxn07589 (S-adenosyl-L-methionine:precorrin-7 C15-methyltransferase (C-12-decarboxylating); R07775; cobalt-precorrin-6Y C(15)-methyltransferase [decarboxylating]): S-Adenosyl-L-methionine + Cobalt-precorrin 7 = CO2 + S-Adenosyl-homocysteine + Cobalt-precorrin 8
- ModelSEED rxn25131 (CbiT; RXN-8767.c; S-adenosyl-L-methionine:precorrin-7C15-methyltransferase (C-12-decarboxylating); cobalt-precorrin-7 (C15)-methyltransferase [decarboxylating]): S-Adenosyl-L-methionine + Cobalt-precorrin 7 = CO2 + S-Adenosyl-homocysteine + H+ + cobalt-precorrin-8x
